dynactin 2
KEGG ortholog K10424
Symbol: DCTN2

Pathways:
  Phagosome (map04145)
  Motor proteins (map04814)
  Vasopressin-regulated water reabsorption (map04962)
  Amyotrophic lateral sclerosis (map05014)
  Huntington disease (map05016)
  Pathways of neurodegeneration - multiple diseases (map05022)
  Salmonella infection (map05132)

Functional classification:
  KEGG Orthology (KO) > Brite Hierarchies > Protein families: genetic information processing > Chromosome and associated proteins
  KEGG Orthology (KO) > Brite Hierarchies > Protein families: signaling and cellular processes > Cytoskeleton proteins
  Chromosome and associated proteins > Eukaryotic type > Centrosome formation proteins > Microtubules and associated factors > Dynactin complex
  Cytoskeleton proteins > Eukaryotic cytoskeleton proteins > Microtubules > Tubulin-binding proteins > Dynactins

Genes in model organisms:
  Homo sapiens (human): DCTN2
  Mus musculus (house mouse): Dctn2
  Drosophila melanogaster (fruit fly): DCTN2-p50
  Caenorhabditis elegans (nematode): dnc-2
  Rattus norvegicus (rat): Dctn2
  Danio rerio (zebrafish): dctn2

References:
  Echeverri CJ et al. Molecular characterization of the 50-kD subunit of dynactin reveals function for the complex in chromosome alignment and spindle organization during mitosis. J Cell Biol 132:617-33 (1996) PMID:8647893
  Uetake Y et al. Interaction of Cep135 with a p50 dynactin subunit in mammalian centrosomes. Cell Motil Cytoskeleton 58:53-66 (2004) doi:10.1002/cm.10175
